Reaction: H2O + Glycodeoxycholate <-> Glycine + 3alpha,12alpha-Dihydroxy-5beta-cholanate (SABIO-RK)
Pathways: Primary bile acid biosynthesis
KEGG Reaction: R04486